aeon_models model_map4_RA_M2_macrophage (SBML model, repository sybila/casq-fork) (part 1 of 2)

Created by CaSQ 1.3.1


Species
- VegfR1/Vegfa_complex: symbol csa252; levels 0-1
- RELA/NFKB1_complex_M2 macrophage: cytoplasm: symbol csa221; levels 0-1
- GNB/GNG/GNAI1_complex: symbol csa266; levels 0-1; fixed
- IKK_complex: symbol csa219; levels 0-1
- CTNNB1/TCF/LEF_complex_M2 macrophage:nucleus: symbol csa261; levels 0-1
- NFKB1/TPL2_complex: symbol csa222; levels 0-1; fixed
- NFKBIA/RELA/NFKB1_complex: symbol csa217; levels 0-1; fixed
- CSF1R/CSF1_complex: symbol csa248; levels 0-1
- IL4/IL4Ra_complex_M2 macrophage: cytoplasmic membrane up: symbol csa253; levels 0-1
- CXCR1/IL8_complex: symbol csa264; levels 0-1
- PRL/PRLR_complex: symbol csa381; levels 0-1
- immune complex_complex_M2 macrophage: extracellular space: symbol csa216; levels 0-1; fixed
- C5a/C5aR1_complex: symbol csa228; levels 0-1
- RXRa/NUR77_complex_M2 macrophage: cytoplasm: symbol csa232; levels 0-1
- RXRa/NUR77_complex_M2 macrophage: cytoplasm_1: symbol csa230; levels 0-1; fixed
- SMAD2/SARA_complex: symbol csa233; levels 0-1; fixed
- PRL/PRLR/JAK2_complex: symbol csa382; levels 0-1
- p300/SP1_complex: symbol csa238; levels 0-1
- smad4/smad1_complex: symbol csa328; levels 0-1
- SMAD2/SMAD4_complex: symbol csa237; levels 0-1
- STAT3/STAT3_complex: symbol csa243; levels 0-1
- IL10R1/IL10R2/IL10/JAK1/TYK2_complex: symbol csa231; levels 0-1
- RBL1/E2F4/DP1_complex: symbol csa235; levels 0-1
- NRP1/PLXNA1/sema3A_complex: symbol csa288; levels 0-1; fixed
- IL23R/IL12RB1_complex: symbol csa244; levels 0-1; fixed
- RELA/NFKB1_complex_M2 macrophage:nucleus: symbol csa247; levels 0-1
- CSFR1R/IL34_complex: symbol csa268; levels 0-1
- IL11Ra/IL6ST/IL11_complex: symbol csa311; levels 0-1; fixed
- VegfR1/vegfa_complex: symbol csa251; levels 0-1
- LIFR/IL6ST/CTF1_complex: symbol csa308; levels 0-1; fixed
- IL4/IL4Ra_complex_M2 macrophage: cytoplasm: symbol csa254; levels 0-1
- IKK1/IKK2_complex: symbol csa284; levels 0-1
- VegfR2/vegfc/nrp2_complex: symbol csa250; levels 0-1
- vegfc/vegfr3_complex: symbol csa292; levels 0-1
- CCL21/CCR7/JAK1_complex: symbol csa275; levels 0-1
- GSK3b/APC/AXIN1/CTNNB1/CK1A_complex: symbol csa259; levels 0-1; fixed
- RELA/NFKB1_complex_M2 macrophage:nucleus_1: symbol csa220; levels 0-1
- NLRP3 INFLAMMASOME_complex: symbol csa262; levels 0-1
- CCL21/CCR7_complex: symbol csa274; levels 0-1
- immune complex_complex_M2 macrophage: cytoplasmic membrane up: symbol csa226; levels 0-1
- GNB/GNG_complex: symbol csa265; levels 0-1
- CXCL13/ACKR4_complex: symbol csa277; levels 0-1
- GSK3b/APC/AXIN1/CK1A_complex: symbol csa260; levels 0-1
- EFNB1/APHB1_complex: symbol csa249; levels 0-1; fixed
- ARI/ARII/bmp6_complex: symbol csa326; levels 0-1; fixed
- RELA/NFKB1/NFKBIE_complex: symbol csa286; levels 0-1
- GAS6/MERTK_complex: symbol csa380; levels 0-1
- immune complex_complex_M2 macrophage: cytoplasmic membrane up_1: symbol csa229; levels 0-1
- IL10R1/IL10R2_complex: symbol csa240; levels 0-1; fixed
- FASL/FAS_complex: symbol csa263; levels 0-1
- ITGB1/ITGA1/col4a/PTK2_complex: symbol csa301; levels 0-1
- CD40LG/ITGB1/ITGA1_complex: symbol csa457; levels 0-1; fixed
- IL23R/IL12RB1/IL23_complex: symbol csa246; levels 0-1
- IL23R/IL12RB1/IL23/JAK1/TYK2_complex: symbol csa242; levels 0-1
- IL11Ra/IL6ST/IL11/jak1_complex: symbol csa312; levels 0-1
- IL17Ra/IL17Rc/IL17F_complex_M2 macrophage: cytoplasmic membrane up: symbol csa317; levels 0-1; fixed
- TGFBR1/TGFBR2_complex_M2 macrophage: cytoplasmic membrane up: symbol csa224; levels 0-1; fixed
- IL17Ra/IL17Rc/IL17F_complex_M2 macrophage: cytoplasm: symbol csa318; levels 0-1
- immune complex/CD64_complex: symbol csa225; levels 0-1
- HLA-B/LILRB1_complex: symbol csa395; levels 0-1; fixed
- ITGB1/ITGA1_complex: symbol csa295; levels 0-1; fixed
- IL10R1/IL10R2/IL10_complex: symbol csa241; levels 0-1
- STAT6/STAT6_complex: symbol csa256; levels 0-1
- TGFBR1/TGFBR2_complex_M2 macrophage: cytoplasmic membrane up_1: symbol csa223; levels 0-1
- LIFR/IL6ST/CTF1/jak1_complex: symbol csa309; levels 0-1
- GAL/GALR2_complex: symbol csa387; levels 0-1
- GNA12/GNA13_complex: symbol csa389; levels 0-1
- immune complex_complex_M2 macrophage: cytoplasmic membrane up_2: symbol csa227; levels 0-1
- PLXNB2/MET_complex: symbol csa397; levels 0-1; fixed
- SEMA4/PLXNB2/MET_complex: symbol csa398; levels 0-1
- FZD5/LRP5_complex: symbol csa258; levels 0-1; fixed
- WNT5B/FZD1/LRP5_complex: symbol csa400; levels 0-1; fixed
- CTNNB1/GSK3B/AXIN1/APC/CSNK1A1_complex: symbol csa401; levels 0-1; fixed
- GSK3B/AXIN1/APC/CSNK1A1_complex: symbol csa402; levels 0-1
- CTNNB1/TCF/LEF_complex_M2 macrophage:nucleus_1: symbol csa403; levels 0-1
- ITGB1/ITGA1/col4a_complex: symbol csa296; levels 0-1
- p38 MAP KINASE_phosphorylated_M2 macrophage:nucleus: symbol sa1962; levels 0-1
- MK2_phosphorylated: symbol sa1964; levels 0-1
- MKK3_phosphorylated: symbol sa1966; levels 0-1
- CREB1_phosphorylated: symbol sa1969; levels 0-1; hgnc 2345; GeneID 1385; hgnc CREB1; Ensembl ENSG00000118260; refseq NM_134442; UniProt P16220 CREB1
- IL15: symbol sa1970; levels 0-1
- c5a: symbol sa1971; levels 0-1; fixed
- NFKBIA_phosphorylated: symbol sa1972; levels 0-1
- p38 MAP KINASE_phosphorylated_M2 macrophage: cytoplasm: symbol sa1973; levels 0-1
- MEKK1: symbol sa1976; levels 0-1; fixed
- TPL2: symbol sa1977; levels 0-1
- NFKB1: symbol sa1978; levels 0-1
- MEK1_phosphorylated: symbol sa1980; levels 0-1
- MEK2_phosphorylated: symbol sa1982; levels 0-1
- ERK1_phosphorylated_M2 macrophage: cytoplasm: symbol sa1985; levels 0-1
- MKK6_phosphorylated: symbol sa1987; levels 0-1
- MKK4_phosphorylated: symbol sa1989; levels 0-1
- MKK7_phosphorylated: symbol sa1991; levels 0-1
- JNK1_phosphorylated_M2 macrophage: cytoplasm: symbol sa1993; levels 0-1
- JNK1_phosphorylated_M2 macrophage:nucleus: symbol sa1994; levels 0-1
- CSF2_rna: symbol sa1996; levels 0-1
- Bcl2_rna: symbol sa2005; levels 0-1
- XIAP_rna: symbol sa2008; levels 0-1
- XIAP: symbol sa2010; levels 0-1
- cFLIP_rna: symbol sa2012; levels 0-1
- COX2_rna: symbol sa2015; levels 0-1
- TNFAIP3_rna: symbol sa2018; levels 0-1
- PI3K: symbol sa2022; levels 0-1
- AKT1_M2 macrophage: cytoplasm: symbol sa2023; levels 0-1
- CASP9: symbol sa2026; levels 0-1
- BAD_phosphorylated: symbol sa2027; levels 0-1
- BAD_M2 macrophage: cytoplasm: symbol sa2028; levels 0-1; fixed
- AKT1_M2 macrophage:nucleus: symbol sa2029; levels 0-1
- RAF1: symbol sa2030; levels 0-1
- IRF7_M2 macrophage: cytoplasm: symbol sa2032; levels 0-1
- IRF7_M2 macrophage:nucleus: symbol sa2034; levels 0-1
- OPN: symbol sa2035; levels 0-1; fixed
- ERK1_phosphorylated_M2 macrophage:nucleus: symbol sa2036; levels 0-1
- MSK1_phosphorylated: symbol sa2038; levels 0-1
- cFLIP: symbol sa2039; levels 0-1
- ITCH_phosphorylated: symbol sa2041; levels 0-1
- C/EBPb_phosphorylated: symbol sa2043; levels 0-1
- ASK1: symbol sa2045; levels 0-1
- Prkcd: symbol sa2046; levels 0-1
- NFAT5_phosphorylated: symbol sa2047; levels 0-1; UniProt O94916 NFAT5; hgnc 7774; hgnc NFAT5; Ensembl ENSG00000102908; GeneID 10725; refseq NM_138714
- FAS_rna: symbol sa2049; levels 0-1
- JAG1: symbol sa2054; levels 0-1
- BCL3_rna: symbol sa2056; levels 0-1
- MMP9: symbol sa2060; levels 0-1; Ensembl ENSG00000100985; GeneID 4318; UniProt P14780 MMP9; hgnc MMP9; EC 3.4.24.35; refseq NM_004994; hgnc 7176
- MMP14: symbol sa2065; levels 0-1
- Vegfc_M2 macrophage: extracellular space: symbol sa2068; levels 0-1
- CD32a: symbol sa2072; levels 0-1
- Syk_phosphorylated: symbol sa2074; levels 0-1
- HCK: symbol sa2076; levels 0-1; fixed
- GAB2_phosphorylated: symbol sa2078; levels 0-1; GeneID 9846; UniProt Q9UQC2 GAB2; refseq NM_080491; Ensembl ENSG00000033327; hgnc 14458; hgnc GAB2
- PLCG1_phosphorylated: symbol sa2080; levels 0-1
- PIP2_simple_molecule: symbol sa2081; levels 0-1; fixed
- DAG_simple_molecule: symbol sa2082; levels 0-1
- IP3_simple_molecule: symbol sa2083; levels 0-1
- PRKCD: symbol sa2085; levels 0-1
- CD32b: symbol sa2086; levels 0-1
- SHIP1: symbol sa2088; levels 0-1
- BCL2: symbol sa2089; levels 0-1
- BAD_M2 macrophage:mitochondrion membrane: symbol sa2091; levels 0-1
- CASP3: symbol sa2094; levels 0-1
- CASP7: symbol sa2096; levels 0-1
- TRAF1_rna: symbol sa2098; levels 0-1
- MMP3: symbol sa2103; levels 0-1; refseq NM_002422; hgnc MMP3; GeneID 4314; hgnc 7173; Ensembl ENSG00000149968; EC 3.4.24.17; UniProt P08254 MMP3
- CCL20: symbol sa2106; levels 0-1
- CSF1_M2 macrophage: extracellular space: symbol sa2111; levels 0-1
- BAX: symbol sa2112; levels 0-1
- apoptosis_phenotype: symbol sa2114; levels 0-1
- angiogenesis_phenotype: symbol sa2115; levels 0-1
- Cell chemotaxis/migration_phenotype: symbol sa2118; levels 0-1
- inflammation_phenotype: symbol sa2119; levels 0-1
- Matrix degradation_phenotype: symbol sa2120; levels 0-1
- T cells activation_phenotype: symbol sa2121; levels 0-1
- proliferation/survival_phenotype: symbol sa2122; levels 0-1
- Tyk2: symbol sa2123; levels 0-1; fixed
- JAK1: symbol sa2124; levels 0-1; fixed
- MDM2_phosphorylated: symbol sa2126; levels 0-1
- p53_phosphorylated: symbol sa2127; levels 0-1
- BCL2L1: symbol sa2128; levels 0-1
- Mcl1_rna: symbol sa2132; levels 0-1
- FOXO1_acetylated_M2 macrophage: cytoplasm: symbol sa2133; levels 0-1; fixed
- FOXO1_phosphorylated_acetylated: symbol sa2134; levels 0-1
- FOXO1: symbol sa2135; levels 0-1
- Bim_rna: symbol sa2138; levels 0-1
- Bim: symbol sa2139; levels 0-1
- c-Myc_rna: symbol sa2142; levels 0-1
- TGFB1_M2 macrophage: extracellular space: symbol sa2143; levels 0-1; fixed
- DAXX: symbol sa2145; levels 0-1
- SMAD2_phosphorylated: symbol sa2146; levels 0-1
- SARA: symbol sa2147; levels 0-1
- SMAD4: symbol sa2148; levels 0-1; fixed
- p15_rna: symbol sa2151; levels 0-1
- IL10_M2 macrophage: extracellular space: symbol sa2157; levels 0-1
- STAT3_M2 macrophage: cytoplasm: symbol sa2158; levels 0-1; fixed
- STAT3_M2 macrophage: cytoplasm_active: symbol sa2159; levels 0-1
- IL23_M2 macrophage: extracellular space: symbol sa2161; levels 0-1
- Sirt1: symbol sa2162; levels 0-1; fixed
- klf4_rna: symbol sa2165; levels 0-1
- klf4: symbol sa2166; levels 0-1
- PPARg_rna: symbol sa2170; levels 0-1
- CASP8: symbol sa2174; levels 0-1
- FOXO1_acetylated_M2 macrophage:nucleus: symbol sa2176; levels 0-1
- p53_ubiquitinated: symbol sa2177; levels 0-1
- p53: symbol sa2179; levels 0-1; fixed
- cFLIP_ubiquitinated: symbol sa2180; levels 0-1
- TNFA_rna: symbol sa2182; levels 0-1
- IL1B_rna: symbol sa2186; levels 0-1
- IL6_rna: symbol sa2191; levels 0-1
- IFNa_rna: symbol sa2195; levels 0-1
- IFNb_rna: symbol sa2198; levels 0-1
- IFNg_rna: symbol sa2203; levels 0-1
- IL18_rna: symbol sa2207; levels 0-1
- IL12_rna: symbol sa2214; levels 0-1
- Shc_phosphorylated: symbol sa2218; levels 0-1
- Grb2: symbol sa2220; levels 0-1
- SOS1: symbol sa2222; levels 0-1
- HRAS: symbol sa2223; levels 0-1
- IL4: symbol sa2228; levels 0-1
- CD32a_rna: symbol sa2230; levels 0-1
- CD32b_rna: symbol sa2233; levels 0-1
- CSF1R: symbol sa2235; levels 0-1; fixed
- cMyc: symbol sa2236; levels 0-1
- cMyc_phosphorylated: symbol sa2238; levels 0-1
- p53_rna: symbol sa2240; levels 0-1
- EPHB1: symbol sa2244; levels 0-1; fixed
- VEGFa_M2 macrophage: extracellular space: symbol sa2245; levels 0-1
- Vegfb_M2 macrophage: extracellular space: symbol sa2246; levels 0-1
- Vegfa_rna: symbol sa2248; levels 0-1
- VegfR1: symbol sa2254; levels 0-1; fixed
- IL4R: symbol sa2255; levels 0-1
- STAT6: symbol sa2256; levels 0-1
- IL4R_rna: symbol sa2259; levels 0-1
- TAK1_phosphorylated: symbol sa2263; levels 0-1
- Dvl1: symbol sa2266; levels 0-1
- Rac1: symbol sa2267; levels 0-1
- CTNNB1_M2 macrophage: cytoplasm: symbol sa2269; levels 0-1; hgnc 2514; refseq NM_001098210; GeneID 1499; Ensembl ENSG00000168036; UniProt P35222 CTNNB1; hgnc CTNNB1
- CTNNB1_M2 macrophage:nucleus: symbol sa2270; levels 0-1; hgnc 2514; refseq NM_001098210; GeneID 1499; Ensembl ENSG00000168036; UniProt P35222 CTNNB1; hgnc CTNNB1
- TCF/LEF_M2 macrophage:nucleus_active: symbol sa2271; levels 0-1
- NLK_phosphorylated: symbol sa2273; levels 0-1
- FN1: symbol sa2279; levels 0-1; UniProt P02751 FN1
- NLRP3_rna: symbol sa2281; levels 0-1
- NLRP3: symbol sa2283; levels 0-1
- Casp1: symbol sa2284; levels 0-1; fixed
- ASC: symbol sa2285; levels 0-1; fixed
- IL18_M2 macrophage: cytoplasm: symbol sa2286; levels 0-1
- IL18_M2 macrophage: cytoplasm_active: symbol sa2287; levels 0-1
- IL1B_M2 macrophage: cytoplasm: symbol sa2288; levels 0-1
- IL1B_M2 macrophage: cytoplasm_active: symbol sa2289; levels 0-1
- FASL_M2 macrophage: extracellular space: symbol sa2290; levels 0-1
- FAS: symbol sa2291; levels 0-1
- FADD: symbol sa2292; levels 0-1
- IL8_M2 macrophage: extracellular space: symbol sa2296; levels 0-1
- GNAI1: symbol sa2299; levels 0-1
- Src: symbol sa2300; levels 0-1
- HBGEF: symbol sa2304; levels 0-1; fixed
- Vegfc_M2 macrophage: secreted components: symbol sa2435; levels 0-1
- IL23_M2 macrophage: secreted components: symbol sa2436; levels 0-1
- IL10_M2 macrophage: secreted components: symbol sa2437; levels 0-1
- FASL_M2 macrophage: secreted components: symbol sa2439; levels 0-1
- CSF1_M2 macrophage: secreted components: symbol sa2441; levels 0-1
- IL8_M2 macrophage: secreted components: symbol sa2442; levels 0-1
- VEGFa_M2 macrophage: secreted components: symbol sa2443; levels 0-1
- Vegfb_M2 macrophage: secreted components: symbol sa2444; levels 0-1
- IL34: symbol sa2479; levels 0-1; fixed
- CCl21: symbol sa2502; levels 0-1; fixed
- JAK2: symbol sa2511; levels 0-1; fixed
- ARRB2: symbol sa2518; levels 0-1
- CD84: symbol sa2534; levels 0-1
- NFKBIE: symbol sa2571; levels 0-1; fixed
- IKK2_phosphorylated: symbol sa2572; levels 0-1
- PRKCQ: symbol sa2573; levels 0-1
- SH2D1A: symbol sa2574; levels 0-1; fixed
- IKK1_phosphorylated: symbol sa2577; levels 0-1; fixed
- col4a4: symbol sa2630; levels 0-1; fixed
- PTK2: symbol sa2650; levels 0-1; fixed
- col4a3: symbol sa2658; levels 0-1
- TRAF3IP2: symbol sa2741; levels 0-1; fixed
- smad1_phosphorylated: symbol sa2781; levels 0-1
- CCL18: symbol sa2802; levels 0-1; fixed
- sema7a: symbol sa2885; levels 0-1
- CD40LG: symbol sa3122; levels 0-1; fixed
- EDA: symbol sa3136; levels 0-1
- PDGFC: symbol sa3146; levels 0-1
- SEMA4A_M2 macrophage: secreted components: symbol sa3155; levels 0-1
- TGFB1_M2 macrophage: secreted components: symbol sa3184; levels 0-1; fixed
- GAS6: symbol sa3229; levels 0-1; fixed
- PRL: symbol sa3235; levels 0-1; fixed
- gal: symbol sa3267; levels 0-1; fixed
- RHOA_M2 macrophage: cytoplasm: symbol sa3269; levels 0-1; fixed
- RHOA_M2 macrophage: cytoplasm_active: symbol sa3270; levels 0-1
- LILRB1: symbol sa3298; levels 0-1; fixed
- PTPN6: symbol sa3301; levels 0-1
- SYK: symbol sa3303; levels 0-1
- PIK3AP1_phosphorylated: symbol sa3305; levels 0-1
- SEMA4D: symbol sa3319; levels 0-1; fixed
- ARHGEF12: symbol sa3326; levels 0-1
- DVL1: symbol sa3342; levels 0-1
- TCF/LEF_M2 macrophage:nucleus: symbol sa3356; levels 0-1; fixed
- CXCL16: symbol sa3641; levels 0-1
- HLA-DRB1: symbol sa3651; levels 0-1; fixed
- MIF: symbol sa3666; levels 0-1
- col4a5: symbol sa3713; levels 0-1; fixed
- CXCL13: symbol sa3715; levels 0-1; fixed
- SEMA4A_M2 macrophage: extracellular space: symbol sa3719; levels 0-1; fixed
- ICOSLG: symbol sa3723; levels 0-1
- CD86_rna: symbol sa3785; levels 0-1
- CD86_gene: symbol sa3786; levels 0-1; fixed
- CD86: symbol sa3787; levels 0-1

Logical rules
- VegfR1/Vegfa_complex: level 1 if sa2245 = 1 and sa2254 = 1; otherwise 0
   inputs: VEGFa_M2 macrophage: extracellular space (activates), VegfR1 (activates)
   PMID 19707198
- RELA/NFKB1_complex_M2 macrophage: cytoplasm: level 1 if (csa219 = 1 or sa2074 = 1) and csa217 = 1; otherwise 0
   inputs: NFKBIA/RELA/NFKB1_complex (activates), IKK_complex (activates), Syk_phosphorylated (activates)
   PMID 16301742, PMID 12692549, PMID 27014261, PMID 17804627
   Reference hsa04620+4790
- IKK_complex: level 1 if sa2263 = 1 or sa2023 = 1; otherwise 0
   inputs: TAK1_phosphorylated (activates), AKT1_M2 macrophage: cytoplasm (activates)
   PMID 10837071, PMID 9689078, PMID 18292232, PMID 10795740, PMID 19609947, PMID 22641218
   Reference hsa04620+6885 Reference hsa04151+207 Reference hsa04668+6885
- CTNNB1/TCF/LEF_complex_M2 macrophage:nucleus: level 1 if sa2271 = 1 and sa2270 = 1; otherwise 0
   inputs: TCF/LEF_M2 macrophage:nucleus_active (activates), CTNNB1_M2 macrophage:nucleus (activates)
   PMID 22156527
- CSF1R/CSF1_complex: level 1 if sa2235 = 1 and sa2111 = 1; otherwise 0
   inputs: CSF1R (activates), CSF1_M2 macrophage: extracellular space (activates)
   Reference hsa04060+1436
- IL4/IL4Ra_complex_M2 macrophage: cytoplasmic membrane up: level 1 if sa2228 = 1 and sa2255 = 1; otherwise 0
   inputs: IL4 (activates), IL4R (activates)
   Reference hsa04060+3566
- CXCR1/IL8_complex: level 1 if sa2296 = 1; otherwise 0
   inputs: IL8_M2 macrophage: extracellular space (activates)
   Reference hsa04060+3576
- PRL/PRLR_complex: level 1 if sa3235 = 1; otherwise 0
   inputs: PRL (activates)
- C5a/C5aR1_complex: level 1 if sa1971 = 1; otherwise 0
   inputs: c5a (activates)
- RXRa/NUR77_complex_M2 macrophage: cytoplasm: level 1 if csa230 = 1 and sa2023 = 1; otherwise 0
   inputs: RXRa/NUR77_complex_M2 macrophage: cytoplasm_1 (activates), AKT1_M2 macrophage: cytoplasm (activates)
   Reference hsa04151+207
- PRL/PRLR/JAK2_complex: level 1 if csa381 = 1 and sa2511 = 1; otherwise 0
   inputs: PRL/PRLR_complex (activates), JAK2 (activates)
   Reference hsa04917+3717
- p300/SP1_complex: level 1 if csa237 = 1; otherwise 0
   inputs: SMAD2/SMAD4_complex (activates)
   Reference hsa04350+6667
- smad4/smad1_complex: level 1 if sa2781 = 1 and sa2148 = 1; otherwise 0
   inputs: smad1_phosphorylated (activates), SMAD4 (activates)
   Reference hsa04350+4089
- SMAD2/SMAD4_complex: level 1 if sa2146 = 1 and sa2148 = 1; otherwise 0
   inputs: SMAD2_phosphorylated (activates), SMAD4 (activates)
   Reference hsa04350+4089
- STAT3/STAT3_complex: level 1 if sa2159 = 1 and sa2158 = 1; otherwise 0
   inputs: STAT3_M2 macrophage: cytoplasm_active (activates), STAT3_M2 macrophage: cytoplasm (activates)
   PMID 27734410
- IL10R1/IL10R2/IL10/JAK1/TYK2_complex: level 1 if sa2123 = 1 and csa241 = 1 and sa2124 = 1; otherwise 0
   inputs: Tyk2 (activates), IL10R1/IL10R2/IL10_complex (activates), JAK1 (activates)
   PMID 27734410
- RBL1/E2F4/DP1_complex: level 1 if csa237 = 1; otherwise 0
   inputs: SMAD2/SMAD4_complex (activates)
   Reference hsa04350+5933
- RELA/NFKB1_complex_M2 macrophage:nucleus: level 1 if csa220 = 1 and sa2162 = 1; otherwise 0
   inputs: RELA/NFKB1_complex_M2 macrophage:nucleus_1 (activates), Sirt1 (activates)
- CSFR1R/IL34_complex: level 1 if sa2479 = 1 and sa2235 = 1; otherwise 0
   inputs: IL34 (activates), CSF1R (activates)
   Reference hsa04060+146433
- VegfR1/vegfa_complex: level 1 if sa2246 = 1 and sa2254 = 1; otherwise 0
   inputs: Vegfb_M2 macrophage: extracellular space (activates), VegfR1 (activates)
   PMID 15664381
- IL4/IL4Ra_complex_M2 macrophage: cytoplasm: level 1 if csa253 = 1 and sa2123 = 1 and sa2124 = 1; otherwise 0
   inputs: IL4/IL4Ra_complex_M2 macrophage: cytoplasmic membrane up (activates), Tyk2 (activates), JAK1 (activates)
   PMID 7721895
- IKK1/IKK2_complex: level 1 if sa2577 = 1 and sa2572 = 1; otherwise 0
   inputs: IKK1_phosphorylated (activates), IKK2_phosphorylated (activates)
- VegfR2/vegfc/nrp2_complex: level 1 if sa2068 = 1; otherwise 0
   inputs: Vegfc_M2 macrophage: extracellular space (activates)
   PMID 20705758, PMID 18394556
- vegfc/vegfr3_complex: level 1 if sa2068 = 1; otherwise 0
   inputs: Vegfc_M2 macrophage: extracellular space (activates)
   Reference hsa04010+2324
- CCL21/CCR7/JAK1_complex: level 1 if csa274 = 1 and sa2511 = 1; otherwise 0
   inputs: CCL21/CCR7_complex (activates), JAK2 (activates)
   Reference hsa04062+3717
- RELA/NFKB1_complex_M2 macrophage:nucleus_1: level 1 if csa221 = 1 and sa2046 = 1; otherwise 0
   inputs: RELA/NFKB1_complex_M2 macrophage: cytoplasm (activates), Prkcd (activates)
   PMID 9824778, PMID 8630106
- NLRP3 INFLAMMASOME_complex: level 1 if sa2283 = 1 and sa2284 = 1 and sa2285 = 1; otherwise 0
   inputs: NLRP3 (activates), Casp1 (activates), ASC (activates)
   PMID 31036962
- CCL21/CCR7_complex: level 1 if sa2502 = 1; otherwise 0
   inputs: CCl21 (activates)
   Reference hsa04062+1236
- immune complex_complex_M2 macrophage: cytoplasmic membrane up: level 1 if csa216 = 1 and csa228 = 1; otherwise 0
   inputs: immune complex_complex_M2 macrophage: extracellular space (activates), C5a/C5aR1_complex (activates)
   PMID 31057544, PMID 12488432
- GNB/GNG_complex: level 1 if (csa264 = 1 or csa274 = 1) and csa266 = 1; otherwise 0
   inputs: GNB/GNG/GNAI1_complex (activates), CXCR1/IL8_complex (activates), CCL21/CCR7_complex (activates)
   Reference hsa04062+1230
- CXCL13/ACKR4_complex: level 1 if sa3715 = 1; otherwise 0
   inputs: CXCL13 (activates)
- GSK3b/APC/AXIN1/CK1A_complex: level 1 if csa259 = 1 and sa2266 = 1; otherwise 0
   inputs: GSK3b/APC/AXIN1/CTNNB1/CK1A_complex (activates), Dvl1 (activates)
   Reference hsa04310+1855
- RELA/NFKB1/NFKBIE_complex: level 1 if sa2571 = 1 and csa221 = 1; otherwise 0
   inputs: NFKBIE (activates), RELA/NFKB1_complex_M2 macrophage: cytoplasm (activates)
- GAS6/MERTK_complex: level 1 if sa3229 = 1; otherwise 0
   inputs: GAS6 (activates)
- immune complex_complex_M2 macrophage: cytoplasmic membrane up_1: level 1 if csa216 = 1 and sa2086 = 1; otherwise 0
   inputs: immune complex_complex_M2 macrophage: extracellular space (activates), CD32b (activates)
- FASL/FAS_complex: level 1 if sa2290 = 1 and sa2291 = 1; otherwise 0
   inputs: FASL_M2 macrophage: extracellular space (activates), FAS (activates)
   Reference hsa04024+5594
- ITGB1/ITGA1/col4a/PTK2_complex: level 1 if csa296 = 1 and sa2650 = 1; otherwise 0
   inputs: ITGB1/ITGA1/col4a_complex (activates), PTK2 (activates)
   Reference hsa04151+5747
- IL23R/IL12RB1/IL23_complex: level 1 if csa244 = 1 and sa2161 = 1; otherwise 0
   inputs: IL23R/IL12RB1_complex (activates), IL23_M2 macrophage: extracellular space (activates)
   PMID 16622035
- IL23R/IL12RB1/IL23/JAK1/TYK2_complex: level 1 if csa246 = 1 and sa2123 = 1 and sa2124 = 1; otherwise 0
   inputs: IL23R/IL12RB1/IL23_complex (activates), Tyk2 (activates), JAK1 (activates)
   PMID 16622035
- IL11Ra/IL6ST/IL11/jak1_complex: level 1 if csa311 = 1 and sa2124 = 1; otherwise 0
   inputs: IL11Ra/IL6ST/IL11_complex (activates), JAK1 (activates)
   Reference hsa04630+3590
- IL17Ra/IL17Rc/IL17F_complex_M2 macrophage: cytoplasm: level 1 if csa317 = 1 and sa2741 = 1; otherwise 0
   inputs: IL17Ra/IL17Rc/IL17F_complex_M2 macrophage: cytoplasmic membrane up (activates), TRAF3IP2 (activates)
   Reference hsa04657+10758
- immune complex/CD64_complex: level 1 if csa216 = 1 and csa228 = 1; otherwise 0
   inputs: immune complex_complex_M2 macrophage: extracellular space (activates), C5a/C5aR1_complex (activates)
   PMID 31057544, PMID 12488432
- IL10R1/IL10R2/IL10_complex: level 1 if csa240 = 1 and sa2157 = 1; otherwise 0
   inputs: IL10R1/IL10R2_complex (activates), IL10_M2 macrophage: extracellular space (activates)
   PMID 27734410
- STAT6/STAT6_complex: level 1 if sa2256 = 1 and sa2256 = 1; otherwise 0
   inputs: STAT6 (activates)
   PMID 20668749
- TGFBR1/TGFBR2_complex_M2 macrophage: cytoplasmic membrane up_1: level 1 if sa2143 = 1 and csa224 = 1; otherwise 0
   inputs: TGFB1_M2 macrophage: extracellular space (activates), TGFBR1/TGFBR2_complex_M2 macrophage: cytoplasmic membrane up (activates)
   Reference hsa04350+7040
- LIFR/IL6ST/CTF1/jak1_complex: level 1 if csa308 = 1 and sa2124 = 1; otherwise 0
   inputs: LIFR/IL6ST/CTF1_complex (activates), JAK1 (activates)
   Reference hsa04630+3977
- GAL/GALR2_complex: level 1 if sa3267 = 1; otherwise 0
   inputs: gal (activates)
   PMID 17604107
- GNA12/GNA13_complex: level 1 if csa387 = 1; otherwise 0
   inputs: GAL/GALR2_complex (activates)
   PMID 109805993
- immune complex_complex_M2 macrophage: cytoplasmic membrane up_2: level 1 if csa216 = 1 and sa2072 = 1 and csa228 = 1; otherwise 0
   inputs: immune complex_complex_M2 macrophage: extracellular space (activates), CD32a (activates), C5a/C5aR1_complex (activates)
   PMID 31057544, PMID 12488432
- SEMA4/PLXNB2/MET_complex: level 1 if sa3319 = 1 and csa397 = 1 or sa3719 = 1 and csa397 = 1; otherwise 0
   inputs: SEMA4D (activates), PLXNB2/MET_complex (activates), SEMA4A_M2 macrophage: extracellular space (activates)
   Reference hsa04360+10507
- GSK3B/AXIN1/APC/CSNK1A1_complex: level 1 if csa401 = 1 and sa3342 = 1; otherwise 0
   inputs: CTNNB1/GSK3B/AXIN1/APC/CSNK1A1_complex (activates), DVL1 (activates)
   Reference hsa04310+1499
- CTNNB1/TCF/LEF_complex_M2 macrophage:nucleus_1: level 1 if sa3356 = 1 and sa2270 = 1; otherwise 0
   inputs: TCF/LEF_M2 macrophage:nucleus (activates), CTNNB1_M2 macrophage:nucleus (activates)
   Reference hsa04310+6932
- ITGB1/ITGA1/col4a_complex: level 1 if sa2630 = 1 and csa295 = 1 or sa3713 = 1 and csa295 = 1; otherwise 0
   inputs: col4a4 (activates), ITGB1/ITGA1_complex (activates), col4a5 (activates)
   Reference hsa04151+3688
- p38 MAP KINASE_phosphorylated_M2 macrophage:nucleus: level 1 if sa1973 = 1; otherwise 0
   inputs: p38 MAP KINASE_phosphorylated_M2 macrophage: cytoplasm (activates)
   PMID 18006472
- MK2_phosphorylated: level 1 if sa1973 = 1; otherwise 0
   inputs: p38 MAP KINASE_phosphorylated_M2 macrophage: cytoplasm (activates)
   PMID 10555036, PMID 30850014
- MKK3_phosphorylated: level 1 if sa2045 = 1; otherwise 0
   inputs: ASK1 (activates)
   PMID 11274345, PMID 31780630
   Reference hsa04620+5608
- CREB1_phosphorylated: level 1 if sa1964 = 1 or sa2029 = 1 or sa2036 = 1 or sa2038 = 1; otherwise 0
   inputs: MK2_phosphorylated (activates), AKT1_M2 macrophage:nucleus (activates), ERK1_phosphorylated_M2 macrophage:nucleus (activates), MSK1_phosphorylated (activates)
   PMID 16150701, PMID 28593137
   Reference hsa04024+5594 Reference hsa04151+207 Reference hsa04668+8986
- IL15: level 1 if csa220 = 1 and sa1969 = 1 and sa2043 = 1; otherwise 0
   inputs: RELA/NFKB1_complex_M2 macrophage:nucleus_1 (activates), CREB1_phosphorylated (activates), C/EBPb_phosphorylated (activates)
   PMID 12673201
   Reference hsa04668+3600
- NFKBIA_phosphorylated: level 1 if (csa219 = 1 or sa2074 = 1) and csa217 = 1; otherwise 0
   inputs: NFKBIA/RELA/NFKB1_complex (activates), IKK_complex (activates), Syk_phosphorylated (activates)
   PMID 16301742, PMID 12692549, PMID 27014261, PMID 17804627
   Reference hsa04620+4790
- p38 MAP KINASE_phosphorylated_M2 macrophage: cytoplasm: level 1 if sa1966 = 1 or sa1987 = 1 or csa228 = 1; otherwise 0
   inputs: MKK3_phosphorylated (activates), MKK6_phosphorylated (activates), C5a/C5aR1_complex (activates)
   PMID 10811125, PMID 15313431, PMID 11585703, PMID 12893778
   Reference hsa04620+5606
- TPL2: level 1 if csa222 = 1 and csa219 = 1; otherwise 0
   inputs: NFKB1/TPL2_complex (activates), IKK_complex (activates)
   PMID 12667451
   Reference hsa04620+1326
- NFKB1: level 1 if csa222 = 1 and csa219 = 1; otherwise 0
   inputs: NFKB1/TPL2_complex (activates), IKK_complex (activates)
   PMID 12667451
   Reference hsa04620+1326
- MEK1_phosphorylated: level 1 if sa1977 = 1 or sa2030 = 1; otherwise 0
   inputs: TPL2 (activates), RAF1 (activates)
   Reference hsa04620+5604
- MEK2_phosphorylated: level 1 if sa1977 = 1 or sa2030 = 1; otherwise 0
   inputs: TPL2 (activates), RAF1 (activates)
   Reference hsa04620+5605 Reference hsa04151+5894
- ERK1_phosphorylated_M2 macrophage: cytoplasm: level 1 if sa1980 = 1 or sa1982 = 1 or csa228 = 1; otherwise 0
   inputs: MEK1_phosphorylated (activates), MEK2_phosphorylated (activates), C5a/C5aR1_complex (activates)
   PMID 15313431, PMID 10683440
   Reference hsa04620+5594
- MKK6_phosphorylated: level 1 if sa2045 = 1; otherwise 0
   inputs: ASK1 (activates)
   PMID 31780630
   Reference hsa04620+5608
- MKK4_phosphorylated: level 1 if sa2045 = 1 or sa1976 = 1; otherwise 0
   inputs: ASK1 (activates), MEKK1 (activates)
   PMID 19351724, PMID 12456688
   Reference hsa04620+6885
- MKK7_phosphorylated: level 1 if sa2045 = 1; otherwise 0
   inputs: ASK1 (activates)
   PMID 19351724
   Reference hsa04620+6885
- JNK1_phosphorylated_M2 macrophage: cytoplasm: level 1 if sa1991 = 1 or sa1989 = 1 or sa2045 = 1 or sa2267 = 1; otherwise 0
   inputs: MKK7_phosphorylated (activates), MKK4_phosphorylated (activates), ASK1 (activates), Rac1 (activates)
   PMID 12893778, PMID 19671746
   Reference hsa04620+5599 Reference hsa04210+4217
- JNK1_phosphorylated_M2 macrophage:nucleus: level 1 if sa1993 = 1; otherwise 0
   inputs: JNK1_phosphorylated_M2 macrophage: cytoplasm (activates)
- CSF2_rna: level 1 if csa220 = 1 and sa1969 = 1 and sa2043 = 1 and sa2047 = 1; otherwise 0
   inputs: RELA/NFKB1_complex_M2 macrophage:nucleus_1 (activates), CREB1_phosphorylated (activates), C/EBPb_phosphorylated (activates), NFAT5_phosphorylated (activates)
   PMID 2406568, PMID 28396011
   Reference hsa04668+K05427 Reference hsa04668+1437
- Bcl2_rna: level 1 if csa220 = 1; otherwise 0
   inputs: RELA/NFKB1_complex_M2 macrophage:nucleus_1 (activates)
   Reference hsa04064+596 Reference hsa04630+596
- XIAP_rna: level 1 if csa220 = 1; otherwise 0
   inputs: RELA/NFKB1_complex_M2 macrophage:nucleus_1 (activates)
   Reference hsa04064+331
- XIAP: level 1 if sa2008 = 1; otherwise 0
   inputs: XIAP_rna (activates)
- cFLIP_rna: level 1 if csa220 = 1; otherwise 0
   inputs: RELA/NFKB1_complex_M2 macrophage:nucleus_1 (activates)
   Reference hsa04064+8837